An enzyme

## Reaction
pimeloyl-[acyl-carrier protein] + L-alanine = 8-amino-7-oxononanoate + CO2 + holo-[acyl-carrier protein]

## Reactions in KEGG
Pimeloyl-[acyl-carrier protein] + L-Alanine <=> 8-Amino-7-oxononanoate + Acyl-carrier protein + CO2 (R10124)
Pimeloyl-CoA + L-Alanine <=> 8-Amino-7-oxononanoate + CoA + CO2 (R03210)

## Substrates
pimeloyl-[acyl-carrier protein]; L-alanine

## Products
8-amino-7-oxononanoate; CO2; holo-[acyl-carrier protein]

## Pathways
Biotin metabolism (map00780)
Metabolic pathways (map01100)

Name of this enzyme: 8-amino-7-oxononanoate synthase
EC 2.3.1.47
Class: Transferases > Acyltransferases > Transferring groups other than aminoacyl groups
Systematic name: 6-carboxyhexanoyl-[acyl-carrier protein]:L-alanine C-carboxyhexanoyltransferase (decarboxylating)
Also called: 7-keto-8-aminopelargonic acid synthetase; 7-keto-8-aminopelargonic synthetase; 8-amino-7-oxopelargonate synthase; bioF (gene name)

## Comment
A pyridoxal-phosphate protein. The enzyme catalyses the decarboxylative condensation of L-alanine and pimeloyl-[acyl-carrier protein], a key step in the pathway for biotin biosynthesis. Pimeloyl-CoA can be used with lower efficiency [5].

## Orthologs
8-amino-7-oxononanoate synthase (bioF, K00652): Arabidopsis BIOF; E. coli bioF

## History
EC 2.3.1.47 created 1976, modified 2013

## References
Eisenberg MA and Star C. Synthesis of 7-oxo-8-aminopelargonic acid, a biotin vitamer, in cell-free extracts of Escherichia coli biotin auxotrophs. J Bacteriol 96:1291-7 (1968) PMID:4879561
Alexeev D et al. The crystal structure of 8-amino-7-oxononanoate synthase: a bacterial PLP-dependent, acyl-CoA-condensing enzyme. J Mol Biol 284:401-19 (1998) PMID:9813126
Ploux O et al. Slow-binding and competitive inhibition of 8-amino-7-oxopelargonate synthase, a pyridoxal-5'-phosphate-dependent enzyme involved in biotin biosynthesis, by substrate and intermediate analogs. Kinetic and binding studies. Eur J Biochem 259:63-70 (1999) PMID:9914476
Webster SP et al. Mechanism of 8-amino-7-oxononanoate synthase: spectroscopic, kinetic, and crystallographic studies. Biochemistry 39:516-28 (2000) PMID:10642176
Lin S et al. Biotin synthesis begins by hijacking the fatty acid synthetic pathway. Nat Chem Biol 6:682-8 (2010) PMID:20693992
